Text mining of the figure suggests these Homo sapiens genes: MIR492, MRAS, MYC, PERP, EED, MIR615, MADD, AN
Text mining of the figure suggests these Mus musculus genes: nd, Mras, tor, Myc, Perp, Eed, Mir615, ras, Madd, Ad, mn, te, nr

Caption: A. In ccRCC, the most important biological functions of the top deregulated miRNAs were: 1) Cancer (p = 8.71E-11-4.91E-02); 2) Renal and Urological Disease (p = 8.71E-11-2.12E-09); 3) Inflammatory Disease (p = 2.12E-09-2.14E-03); 4) Inflammatory Response (p = 2.12E-09-2.4E-04) and 5) Reproductive System Disease (p = 3.37E-05-2.58E-02). The associated functions of the major miRNA network (score = 30) were: Inflammatory disease, inflammatory response, renal inflammation. Argonaute RISC catalytic component 2 (EIF2C2), tumour protein p53 (TP53), v-myc myelocytomatosis viral oncogene homolog (MYC) and EPH receptor B6 (EPHB6) constituted some of the major central nodes in this network. B. In papRCC, the most important biological functions of the top deregulated miRNAs were: 1) Cancer (p = 9.4E-09-4.15E-02); 2) Endocrine System Disorders (p = 9.4E-09-4.54E-02); 3) Reproductive System Disease (p = 9.4E-09-5.11E-03); 4) Inflammatory Disease (p = 2.17E-06-2.17E-06) and 5) Inflammatory Response (p = 2.17E-06-1.65E-03). The associated functions of the major miRNA network (score = 22) were: Endocrine System Disorders, Reproductive System Disease, Cellular Development. Tumour protein p53 (TP53) and EPH receptor B6 (EPHB6) constituted some of the major central nodes in this network. C. In chRCC, the most important biological functions of the top deregulated miRNAs were: 1) Cancer (p = 8.99E-07-4.73E-02); 2) Inflammatory Disease (p = 1.64E-06-1.64E-06); 3) Inflammatory Response (p = 1.64E-06-1.19E-03); 4) Renal and Urological Disease (p = 1.64E-06-7.96E-03) and 5) Reproductive System Disease (p = 3.02E-04-2.39E-02). The associated functions of the major miRNA network (score = 22) were: Hereditary Disorder, Skeletal and Muscular Disorders, Developmental Disorder. Tumour protein p53 (TP53), B-cell CLL/lymphoma 2 (BCL2) vascular endothelial growth factor A (VEGFA) and v-myc myelocytomatosis viral oncogene homolog (MYC) constituted some of the major central nodes in this network. D. In UT-UC, the most important biological functions of the top deregulated miRNAs were: 1) Inflammatory Disease (p = 2.7E-12-3.42E-02); 2) Inflammatory Response (p = 2.7E-12-1.75E-05); 3) Renal and Urological Disease (p = 2.7E-12-3.35E-09); 4) Cancer (p = 4.67E-10-4.53E-02) and 5) Reproductive System Disease (p = 3.82E-06-4.96E-02). The associated functions of the 2 major miRNA networks were: 1) Connective Tissue Disorders, Inflammatory Disease, Inflammatory Response (score = 25); and 2) Cancer, Reproductive System Disease, Renal and Urological Disease (score = 24). Insulin, hydrogen peroxide and ribosomal protein S15 (RPS15) constituted some of the major central nodes in the first network; whereas tumour protein p53 (TP53) constituted a central node in the second network.
Paper: New miRNA Profiles Accurately Distinguish Renal Cell Carcinomas and Upper Tract Urothelial Carcinomas from the Normal Kidney. Apostolos Zaravinos, et al. PLoS One. 2014;9(3):e91646. PMC3951427, F12
Pathway figure: New miRNA Profiles Accurately Distinguish Renal Cell Carcinomas and Upper Tract Urothelial Carcinomas from the Normal Kidney
